Pathway figure: IL-6-STAT3 signaling and premature senescence
Paper: IL-6-STAT3 signaling and premature senescence. Hirotada Kojima, et al. JAKSTAT. 2013 Oct 1;2(4):e25763. PMC3876432, F3
Automatic matches of the figure's words to Homo sapiens gene names (unchecked): STAT3, IGFBP5, NFKB1, RELA, IL1A, CXCL8

Caption: Figure 3. (A) A model of the senescence-inducing circuit involving the IL-6-STAT3-IGFBP5 axis. IGFBP5 produced in a STAT3-dependent manner causes the initial generation of ROS, subsequent DDR and SASP (expression of IL-1α, IL-1β, IL-6, and CXCL8). Prolonged expression of IGFBP5 caused by IL-6, together with other components of SASP, drives the circuit generating more ROS and severe DNA damage, leading to p53-dependent premature senescence. Inhibition of any constituent, STAT3, p53, ROS, IGFBP5, or RelA attenuates the IL-6/sIL-6Rα-induced premature senescence. The possible roles of the ERK1/2 and PI3K/AKT/mTOR-mediated pathways are discussed in the text. (B) The multiple roles of IL-6/STAT3 pathway. IL-6/STAT3 regulates multiple processes ranging from premature senescence to tumorigenesis.
